MNXR151600: D-fructose 6-phosphate exchange

Reaction: beta-D-fructose 6-phosphate (MNXM1107898) [side 1] = beta-D-fructose 6-phosphate (MNXM1107898) [side 2]
Mass and charge balanced. Transport between compartments.
Compounds:
- beta-D-fructose 6-phosphate (MNXM1107898; chebi:57634), C6H11O9P, charge -2, SMILES O=P([O-])([O-])OC[C@H]1O[C@](O)(CO)[C@@H](O)[C@@H]1O

The same reaction in each source database:
- BiGG EX_f6p_e (D-fructose 6-phosphate exchange): D-Fructose 6-phosphate [model boundary] = D-Fructose 6-phosphate [extracellular]
- BiGG F6Ptex (Fructose 6-phosphate transport via diffusion (extracellular to periplasm)): D-Fructose 6-phosphate [periplasm] = D-Fructose 6-phosphate [extracellular]
- BiGG F6Ptex_1 (Fructose 6-phosphate transport via diffusion (extracellular to cytoplasm)): D-Fructose 6-phosphate [cytosol] = D-Fructose 6-phosphate [extracellular]
- ModelSEED rxn08432 (fructose 6-phosphate transport via diffusion (extracellular to periplasm); F6Ptex; Fructose-6-phosphate transport via phosphate antiport; fructose 6-phosphate transport via diffusion): D-fructose-6-phosphate [inside] = D-fructose-6-phosphate [outside]
- ModelSEED rxn13638 (Fructose-6-phosphate transport via phosphate antiport (periplasm); F6Pt6_2pp; Fructose-6-phosphate transport via phosphate antiport; fructose 6-phosphate transport via diffusion): D-fructose-6-phosphate [outside] = D-fructose-6-phosphate [inside]
- ModelSEED rxn34364 (beta-fructose 6-phosphate transport, chloroplast; R_F6PBth; beta-fructose 6-phosphate transport): beta-D-Fructose 6-phosphate [outside] = beta-D-Fructose 6-phosphate [inside]
